EC 5.2.1.14: beta-carotene isomerase (BRENDA)
Reaction: all-trans-beta-carotene = 9-cis-beta-carotene
Class: Isomerases > cis-trans-Isomerases > cis-trans Isomerases (only sub-subclass identified to date)
Synonyms: beta-carotene isomerase, D27, D27 protein, DWARF27
MetaCyc pathways: 5-deoxystrigol biosynthesis

Lin, H.; Wang, R.; Qian, Q.; Yan, M.; Meng, X.; Fu, Z.; Yan, C.; Jiang, B.; Su, Z.; Li, J.; Wang, Y. DWARF27, an iron-containing protein required for the biosynthesis of strigolactones, regulates rice tiller bud outgrowth (2009), Plant Cell, 21, 1512-1525.
Organisms: Oryza sativa
Protein: D27 (C7AU21) (line Shiokari)
Metals and ions: Fe2+ (contains 1.74 mol iron per mol of protein)
Function: metabolism (the enzyme participates in the biosynthesis of strigolactones); physiological function (the phenotype of d27 is correlated with enhanced polar auxin transport. The enzyme regulates rice tiller bud outgrowth)
Localisation: chloroplast
Source tissue: axillary bud; inflorescence primordium; leaf (young leaves); root (lateral roots and crown roots); shoot; vascular cell
Names used: beta-carotene isomerase; D27 protein; DWARF27

Waters, M.T.; Brewer, P.B.; Bussell, J.D.; Smith, S.M.; Beveridge, C.A. The Arabidopsis ortholog of rice DWARF27 acts upstream of MAX1 in the control of plant development by strigolactones (2012), Plant Physiol., 159, 1073-1085.
Organisms: Arabidopsis thaliana
Substrates and products: all-trans-beta-carotene <=> 9-cis-beta-carotene
Function: physiological function (the enzyme is required for the regulation of axillary branching and the inhibition of secondary bud outgrowth. The enzyme is involved in strigolactone-mediated repression of shoot branching)
Localisation: plastid
Names used: beta-carotene isomerase; D27; DWARF27

Alder, A.; Jamil, M.; Marzorati, M.; Bruno, M.; Vermathen, M.; Bigler, P.; Ghisla, S.; Bouwmeester, H.; Beyer, P.; Al-Babili, S. The path from beta-carotene to carlactone, a strigolactone-like plant hormone (2012), Science, 335, 1348-1351.
Organisms: Oryza sativa
Substrates and products: all-trans-beta-carotene <=> 9-cis-beta-carotene
Metals and ions: Iron (an iron-binding protein)
Function: metabolism (D27 is the enzyme providing the substrate for carotenoid cleavage dioxygenase 7 in the course of strigolactone biosynthesis)
Names used: beta-carotene isomerase; D27; DWARF27

Harrison, P.J.; Newgas, S.A.; Descombes, F.; Shepherd, S.A.; Thompson, A.J.; Bugg, T.D. Biochemical characterization and selective inhibition of beta-carotene cis-trans isomerase D27 and carotenoid cleavage dioxygenase CCD8 on the strigolactone biosynthetic pathway (2015), FEBS J., 282, 3986-4000 .
Organisms: Oryza sativa Japonica Group
Protein: D27 (C7AU21)
Reaction and mechanism: all-trans-beta-carotene = 9-cis-beta-carotene (mechanism of isomerization catalysed by OsD27 involving a 1-electron transfer from the polyene p-system of beta-carotene to a [2Fe2S] cluster, generating a radical cation, which is able to rotate about the C-C single bond. Electron transfer back from the reduced [2Fe2S] cluster then generates the 9-cis-beta-carotene product. A mechanism involving single electron transfer from a [2Fe2S] cluster to form a radical anion intermediate is also possible. OsD27 retains catalytic activity under anaerobic conditions, therefore it does not require dioxygen for activity)
Natural substrates and products: all-trans-beta-carotene -> 9-cis-beta-carotene
Substrates and products: 9-cis-beta-carotene <=> all-trans-beta-carotene; all-trans-beta-carotene <=> 9-cis-beta-carotene; catalytic mechanism involves a 1-electron transfer from the polyene pi-system of beta-carotene to a [2Fe-2S] cluster, generating a radical cation, which is able to rotate about the C-C single bond. Electron transfer back from the reduced [2Fe-2S] cluster would then generate the 9-cis-beta-carotene product. A mechanism involving single electron transfer from a [2Fe-2S] cluster to form a radical anion intermediate is also possible
Cofactors: [2Fe-2S]-center; [2Fe-2S]-center (OsD27 contains a [2Fe-2S] iron-sulfur cluster that is required for catalysis)
Metals and ions: Fe2+ (OsD27 contains a [2Fe2S] iron-sulfur cluster that is required for catalysis); Iron (presence of an iron-sulfur cluster involved in catalysis)
Inhibitors (-): (2E)-N-benzyl-N-hydroxy-3,7-dimethylocta-2,6-dienamide (38% inhibition at 0.1 mM); (2E,4E)-N-benzyl-N-hydroxy-5,9-dimethyldeca-2,4,8-trienamide (33% inhibition at 0.1 mM); 3-(3,4-dimethoxyphenyl)-N-hydroxypropanamide (40% inhibition at 0.1 mM); 3-amino-N-benzyl-N-hydroxybenzamide (7% inhibition at 0.1 mM); enzyme is not inhibited by hydroxamic acids that cause shoot branching in planta, but D27 is partially inhibited by terpene-like hydroxamic acids; OsD27 is not inhibited by hydroxamic acids that cause shoot branching in planta, but OsD27 is partially inhibited by terpene-like hydroxamic acids. Compounds D2, D4, D5 and D6 that show a shoot branching phenotype in planta give no inhibition at all. No inhibition by N-benzyl-N-hydroxy-2-(4-hydroxyphenyl)acetamide, N-[(4-fluorophenyl)methyl]-N-hydroxy-2-(4-hydroxyphenyl)acetamide, N-[(4-fluorophenyl)methyl]-N-hydroxy-2-(4-methoxyphenyl)acetamide, N-benzyl-2-(3,4-dimethoxyphenyl)-N-hydroxyacetamide, 2-(3,4-dimethoxyphenyl)-N-[(4-fluorophenyl)methyl]-N-hydroxyacetamide, 2-(2H-1,3-benzodioxol-5-yl)-N-[(4-fluorophenyl)methyl]-N-hydroxyacetamide, N-benzyl-N-hydroxy-3-(4-methoxyphenyl)propanamide, N-[(4-fluorophenyl)methyl]-N-hydroxy-3-(4-methoxyphenyl)propanamide, 3-(3,4-dimethoxyphenyl)-N-hydroxy-N-octylpropanamide, N-hydroxy-3-(4-methoxyphenyl)-N-octylpropanamide, (2E)-3-(3,4-dimethoxyphenyl)-N-hydroxyprop-2-enamide, 3-(3,4-dimethoxyphenyl)-N-hydroxypropanamide, (2E)-N-hydroxy-3-(4-methoxyphenyl)prop-2-enamide, N-hydroxy-3-(4-methoxyphenyl)propanamide, (2E,4E)-N-hydroxy-3-methyl-5-(2,6,6-trimethylcyclohex-1-en-1-yl)penta-2,4-dienamide, and abamine; N-benzyl-3-chloro-N-hydroxybenzamide (21% inhibition at 0.1 mM); N-benzyl-N-hydroxy-3,4-dimethoxybenzamide (9% inhibition at 0.1 mM); N-benzyl-N-hydroxy-4-methoxybenzamide (10% inhibition at 0.1 mM); N-[(2E)-3,7-dimethylocta-2,6-dien-1-yl]-N-hydroxy-2-(4-methoxyphenyl)acetamide (41% inhibition at 0.1 mM); N-[(4-fluorophenyl)methyl]-N-hydroxy-3,4-dimethoxybenzamide (25% inhibition at 0.1 mM); N-[(4-fluorophenyl)methyl]-N-hydroxy-4-methoxybenzamide (16% inhibition at 0.1 mM); N1-[(4-fluorophenyl)methyl]-N1-hydroxy-N4-[(4-methoxyphenyl)methyl]butanediamide (40% inhibition at 0.1 mM); silver acetate; silver(I) acetate (inactivation); sodium 3-[hydroxy[(4-methoxyphenyl)acetyl]amino]propanoate (26% inhibition at 0.1 mM); sodium 3-[hydroxy[(naphthalen-2-yl)acetyl]amino]propanoate (33% inhibition at 0.1 mM)
KM: 0.00026 mM for 9-cis-beta-carotene (pH 6.4, 25°C)
Function: metabolism (biosynthesis pathway of strigolactones begins with the isomerization of all-trans-beta-carotene to 9-cis-beta-carotene catalysed by Dwarf27 (D27), strigolactone biosynthesis pathway from all-trans-beta-carotene to ent-2'-epi-5-deoxystrigol, overview); the biochemical basis of the shoot branching phenotype is not due to inhibition of enzyme DWARF27, but of enzyme CCD8, EC 1.13.11.70; physiological function (biosynthesis of strigolactones requires the action of enzyme Dwarf27, which catalyzes the isomerization of all-trans-beta-carotene to 9-cis-beta-carotene)
pH optimum: 6.5
pH range: 4-10.2 (broad pH spectrum, profile overview)
Temperature optimum: 25 °C (assay at)
Cloning: expression in Escherichia coli; gene DWARF27, recombinant expression in Escherichia coli strain BL21
Purification: recombinant enzyme from Escherichia coli strain BL21
Names used: beta-carotene cistrans isomerase; D27; DWARF27; OsD27

van Zeijl, A.; Liu, W.; Xiao, T.; Kohlen, W.; Yang, W.; Bisseling, T.; Geurts, R. The strigolactone biosynthesis gene DWARF27 is co-opted in rhizobium symbiosis (2015), BMC Plant Biol., 15, 260 .
Organisms: Medicago truncatula
Protein: D27 (R4HZ96)
Function: physiological function (D27 is involved in strigolactone biosynthesis in roots upon phosphate stress. The gene is also highly expressed in nodule primordia and subsequently becomes restricted to the meristem and distal infection zone of a mature nodules)
Expression: up-regulated (expression is rapidly induced by rhizobium lipo-chitooligosaccharide signals in an NSP1 and NSP2-dependent manner)
Source tissue: root nodule (D27 is coexpressed with carotenoid cleavage dioxygenases CCD7 and CCD8 in nodule primordia and in the infection zone of mature nodules)
Names used: D27; DWARF27

Bruno, M.; Al-Babili, S. On the substrate specificity of the rice strigolactone biosynthesis enzyme DWARF27 (2016), Planta, 243, 1429-1440 .
Organisms: Oryza sativa Japonica Group
Protein: D27 (C7AU21)
Substrates and products: 9-cis-beta-carotene <=> all-trans-beta-carotene (reaction is reversible, the conversion of 9-cis- into all-trans-beta-carotene is the preferred reaction); all-trans-beta,beta-cryptoxanthin <=> 9-cis-beta,beta-cryptoxanthin; all-trans-beta-carotene <=> 9-cis-beta-carotene; alpha-carotene -> 9-cis-alpha-carotene + 9'-cis-alpha-carotene; the enzyme is strictly double bond-specific, solely targeting the C9-C10 double bond. DWARF27 does not introduce a 9-cis-double bond in 13-cis- or 15-cis-beta-carotene. Substrates are bicyclic carotenoids, including beta-, alpha-carotene and beta,beta-cryptoxanthin, that contain at least one unsubstituted beta-ionone ring
Activators (+): FeSO4 (1 mM, present in assay)
pH optimum: 6.4 (MOPS buffer)
Cloning: expression in Escherichia coli

Abuauf, H.; Haider, I.; Jia, K.P.; Ablazov, A.; Mi, J.; Blilou, I.; Al-Babili, S. The Arabidopsis DWARF27 gene encodes an all-trans-/9-cis-beta-carotene isomerase and is induced by auxin, abscisic acid and phosphate deficiency (2018), Plant Sci., 277, 33-42 .
Organisms: Arabidopsis thaliana
Protein: ecotype Columbia
Natural substrates and products: all-trans-beta-carotene <=> 9-cis-beta-carotene
Substrates and products: all-trans-alpha-carotene -> 9'-cis-alpha-carotene; all-trans-beta,beta-cryptoxanthin -> 9-cis-beta,beta-cryptoxanthin (low activity); the enzyme does not isomerize 13-cis-beta-carotene, 15-cis-beta-carotene, all-trans-violaxanthin, all-trans-neoxanthin, all-trans-lutein, 9-cis-beta-apo-10'-carotenal, 9-cis-3-hydroxy-beta-apo-10'-carotenal, 9-cis-alpha-apo-10'-carotenal, and 9-cis-3-hydroxy-alpha-apo-10'-carotenal
Metals and ions: Iron (the enzyme is an iron containing protein)
Inhibitors (-): silver acetate
Expression: up-regulated (in lateral roots, enzyme expression is induced by treatment with auxin and abscisic acid and upon phosphate starvation)
Source tissue: flower (highest expression in immature flowers); petal; plant pedicel; root; seedling; stem; stigma; style
Cloning: expressed in Escherichia coli BL21(DE3) cells
Names used: all-trans-/9-cis-beta-carotene isomerase; D27; DWARF27